Reaction: GDP + G00104 = GDP-L-fucose + G00103
Not balanced or not checked.
Compounds:
- GDP (MNXM1103287; keggG:G10620)
- G00104 (MNXM13375; keggG:G00104)
- GDP-L-fucose (MNXM731357; keggG:G10615)
- G00103 (MNXM9311; keggG:G00103)

The same reaction in each source database:
- KEGG: GDP-L-fucose + G00103 <=> GDP + G00104

Names: 4-galactosyl-N-acetylglucosaminide 3-alpha-L-fucosyltransferase
EC numbers: 2.4.1.152 (4-galactosyl-N-acetylglucosaminide 3-alpha-L-fucosyltransferase)
Source identifiers: KEGG R05904
MetaNetX MNXR109934
